3-oxocholest-4-en-26-al (cpd24076) in ModelSEED biochemistry

formula C27H42O2, charge 0, mass 398.0; SMILES C[C@H](C=O)CCC[C@@H](C)[C@H]1CC[C@H]2[C@@H]3CC=C4CC(=O)CC[C@]4(C)[C@H]3CC[C@]12C; InChIKey TUHCYBMGKHACNG-NYJSJAOLSA-N

Synonyms: (25S)-26-oxocholest-4-en-3-one; (25S)-3-oxocholest-4-en-26-al

MetaCyc CPD-13888; ChEBI 83863

Formed in:
- NAD + 3-oxocholest-4-en-26-ol <=> NADH + H+ + 3-oxocholest-4-en-26-al (rxn23199, EC 1.1.1.-)
- O2 + 2 H+ + 3-oxocholest-4-en-26-ol + 2 Reduced-ferredoxins <=> 2 H2O + 3-oxocholest-4-en-26-al + 2 Oxidized-ferredoxins (rxn43896)
- O2 + 2 H+ + 3-oxocholest-4-en-26-ol + 2 reduced [2Fe-2S]-[ferredoxin] <=> 2 H2O + 3-oxocholest-4-en-26-al + 2 oxidized [2Fe-2S]-[ferredoxin] (rxn53174)
Consumed in:
- H2O + NAD + 3-oxocholest-4-en-26-al => NADH + 2 H+ + 3-oxocholest-4-en-26-oate (rxn23198, EC 1.2.1.-)
- O2 + H+ + 3-oxocholest-4-en-26-al + 2 Reduced-ferredoxins <=> H2O + 3-oxocholest-4-en-26-oate + 2 Oxidized-ferredoxins (rxn44815)
- O2 + H+ + 3-oxocholest-4-en-26-al + 2 reduced [2Fe-2S]-[ferredoxin] <=> H2O + 3-oxocholest-4-en-26-oate + 2 oxidized [2Fe-2S]-[ferredoxin] (rxn53175)